Acsl5: innate immunity interactions
Curated in InnateDB. Organism: Mus musculus.

- Complex of 3 interactors (physical association; Acsl5 dna). chromatin immunoprecipitation assay, hepatoma cell line, PMID 14521963